Equation: valienone + ATP = valienone 7-phosphate + ADP + H(+)
Left side:
- valienone: CHEBI:111521; formula C7H10O5, charge 0; SMILES O=C1C=C(CO)[C@@H](O)[C@H](O)[C@H]1O
- ATP [ATP(4−)]: CHEBI:30616; formula C10H12N5O13P3, charge -4; SMILES Nc1ncnc2c1ncn2[C@@H]1O[C@H](COP(=O)([O-])OP(=O)([O-])OP(=O)([O-])[O-])[C@@H](O)[C@H]1O
Right side:
- valienone 7-phosphate [valienone 7-phosphate(2−)]: CHEBI:111522; formula C7H9O8P, charge -2; SMILES O=C1C=C(COP(=O)([O-])[O-])[C@@H](O)[C@H](O)[C@H]1O
- ADP [ADP(3−)]: CHEBI:456216; formula C10H12N5O10P2, charge -3; SMILES Nc1ncnc2c1ncn2[C@@H]1O[C@H](COP(=O)([O-])OP(=O)([O-])[O-])[C@@H](O)[C@H]1O
- H(+) [hydron]: CHEBI:15378; formula H, charge 1; SMILES [H+]
Reaction SMILES (left to right): O=C1C=C(CO)[C@@H](O)[C@H](O)[C@H]1O.NC1=NC=NC2=C1N=CN2[C@@H]1O[C@H](COP(=O)([O-])OP(=O)([O-])OP(=O)([O-])[O-])[C@@H](O)[C@H]1O>>O=C1C=C(COP(=O)([O-])[O-])[C@@H](O)[C@H](O)[C@H]1O.NC1=NC=NC2=C1N=CN2[C@@H]1O[C@H](COP(=O)([O-])OP(=O)([O-])[O-])[C@@H](O)[C@H]1O.[H+]
Status: approved, chemically balanced.

Enzymes curated in Swiss-Prot (2 proteins, 2 organisms):
- Streptomyces hygroscopicus subsp. jinggangensis (strain 5008): valC (Q3T6E2; experimental; PMID:17335096)
- Streptomyces hygroscopicus subsp. limoneus: vldC (Q15JG5; by similarity)

Literature: PMID:17335096

Enzyme classification: EC 2.7.1.214, C7-cyclitol 7-kinase
Cross-references: MetaCyc RXN-9144; KEGG R11234
Rhea entry RHEA:49420.
